One subsystem of iSF_1195, a genome-scale metabolic model of Shigella flexneri 2a str. 301: 9 reactions and 18 genes.

reaction | equation | compartment | EC | gene rule | PMID
Acetate kinase | Acetate + ATP ⇌ Acetyl phosphate + ADP | cytosol | 2.7.2.15, 2.7.2.1 | tdcD or ackA or purT | -
Phosphotransacetylase | Acetyl-CoA + Phosphate ⇌ Acetyl phosphate + CoA | cytosol | 2.3.1.8 | pta | -
Alcohol dehydrogenase (ethanol) | Ethanol + NAD+ ⇌ Acetaldehyde + H+ + NADH | cytosol | 1.1.1.71, 1.1.1.1 | adhP or adhE | -
Acetaldehyde dehydrogenase (acetylating) | Acetaldehyde + CoA + NAD+ ⇌ Acetyl-CoA + H+ + NADH | cytosol | 1.2.1.10 | adhE | -
Pyruvate synthase | CoA + 2 Flavodoxin semi oxidized + Pyruvate ⇌ Acetyl-CoA + CO2 + 2 Flavodoxin reduced + H+ | cytosol | - | (fldA and ydbK) or (fldB and ydbK) | -
D-lactate dehydrogenase | D-Lactate + NAD+ ⇌ H+ + NADH + Pyruvate | cytosol | 1.1.1.28 | dld or ldhA | -
Pyruvate formate lyase | CoA + Pyruvate → Acetyl-CoA + Formate | cytosol | 2.3.1.54 | (pflA and pflB) or (pflA and tdcE) or (pflD and pflC) or ((pflA and pflB) and yfiD) | -
Pyruvate flavodoxin oxidoreductase | CoA + Flavodoxin (oxidized) - obsolete + H+ + Pyruvate → Acetyl-CoA + CO2 + Flavodoxin (reduced) - obsolete | cytosol | 1.2.7.-, 1.2.7.1 | (fldA and ydbK) or (fldB and ydbK) | -
Oxaloacetate decarboxylase | H+ + Oxaloacetate → CO2 + Pyruvate | cytosol | 4.1.1.3, 1.1.1.38, 1.1.1.40 | eda | -

Subsystem: Pyruvate Metabolism